# NadQ regulon

Organism: Caulobacter sp. K31
Source: RegPrecise 3
Regulator type: Transcription factor
Regulation mode: repressor
Size: 7 genes in 3 operons
Method: comparative genomics reconstruction; positions are relative to the first gene's start codon

Regulated operons:
Operon proA-nadD
  Site: TAAGGCTCACTCTGAGCATAT at -39 (score 5.4)
  proA (Caul_4717): Gamma-glutamyl phosphate reductase (EC 1.2.1.41)
  nadD (Caul_4718): Nicotinate-nucleotide adenylyltransferase (EC 2.7.7.18) ## bacterial NadD family
Operon nadA-nadB-Caul_4310-nadC
  Sites: TTTTGCTCAATTTCAGCATAA at -117 (score 6); AAATGCTCAGTTTGAGCATAA at -32 (score 6.1)
  nadA (Caul_4308): Quinolinate synthetase (EC 4.1.99.-)
  nadB (Caul_4309): L-aspartate oxidase
  Caul_4310: hypothetical protein
  nadC (Caul_4311): Quinolinate phosphoribosyltransferase [decarboxylating] (EC 2.4.2.19)
Operon nadE
  Site: TTATGCTCATTTTTAGCATAA at -40 (score 6.2)
  nadE (Caul_4914): NAD synthetase (EC 6.3.1.5) / Glutamine amidotransferase chain of NAD synthetase

Biological process: NAD biosynthesis
Regulator family: NadQ
Regulator locus tag: Caul_2899
Regulog: NadQ - Caulobacterales
